Pathway figure: The non-canonical NFKB pathway
Paper: A single NFκB system for both canonical and non-canonical signaling. Vincent Feng-Sheng Shih, et al. Cell Res. 2011 Jan;21(1):86-102. PMC3193412, Figure 6
Automatic matches of the figure's words to Homo sapiens gene names (unchecked): TRAF2, BIRC3, BIRC2, TRAF3, CHUK

Caption: The non-canonical NFκB pathway. Receptor engagement leads to recruitment and activation of cIAP1/2 mediated by TRAF2 resulting in the degradation of TRAF3. Decreased levels of TRAF3 stabilize NIK, which in turn activates IKK1 activity. Degradation of IκBδ following non-canonical IKK activation releases RelA:p50 or RelB:p50 dimers sequestered by IκBδ. Processing of newly synthesized p100 also occurs and generates RelB:p52 complex, whose levels slowly build up to provide sustained activity of the RelB:p52 dimer. Translocation of NFκB dimers to the nucleus activates gene expression program.
